RPL31: innate immunity interactions
Curated in InnateDB. Organism: Homo sapiens.

APP physically associates with RPL31 (physical association). protein array, PMID 21832049
EED physically associates with RPL31 (physical association). anti bait coimmunoprecipitation, epithelial cell, prostate gland, PMID 24457600
RNF2 (RING1B) physically associates with RPL31 (physical association). anti bait coimmunoprecipitation, epithelial cell, prostate gland, PMID 24457600